EC 3.2.1.4: cellulase (BRENDA) (part 46 of 49)
Reaction: endohydrolysis of (1->4)-beta-D-glucosidic linkages in cellulose, lichenin and cereal beta-D-glucans

Application (continued):
- industry (textile and detergent industry, combination of CBH6A and EgGH45); Phialophora sp. CGMCC 3328 [Zhao 2012]
- industry (the enzyme is a promising candidate for industrial lignocellulosic biomass conversion. Generation of soluble oligosaccharides from lignocellulose is a critical step in bioethanol production. The enzyme produces cello-oligosaccharides and xylo-oligosaccharides from the continuous enzymatic saccharification of sodium carboxymethyl cellulose and xylan, respectively); Thermochaetoides thermophila [Hua 2018]
- industry (the fusion enzyme (EG-M-Xyn) of endoglucanase (cellulase) from Teleogryllus emma and xylanase from Thermomyces lanuginosus has great potential in generating fermentable sugars from renewable agro-residues for biofuel and fine chemical industry. Application of the fusion enzyme (EG-M-Xyn)in combination with Ctec2 (commercial enzyme) in the saccharification leads to a 10-20% net increase in fermentable sugars liberated from pretreated rice straw in comparison to the Ctec2 alone); Teleogryllus emma [Chen 2018b]
- industry (the purified enzyme performs well in biostoning of denim fabric at neutral pH); Melanocarpus albomyces [Miettinen-Oinonen 2004a]
- industry (the thermophilic nature and biochemical properties of the enzyme indicate its potential suitability in industrial applications undertaken at high temperature, such as the production of second-generation bioethanol from lignocellulosic feedstocks and in the brewing industry); Saccharolobus shibatae [Boyce 2018]
- synthesis (40% higher cellulase activity on filter paper in 72 h is observed with the addition of 1 mM of nickel-cobaltite (NiCo2O4) nanoparticles in the growth medium. Maximum production of endoglucanase (211 IU/gds), beta-glucosidase (301 IU/gds), and xylanase (803 IU/gds) is achieved after 72 h without nanoparticles, while in the presence of 1 mM of nanoparticles, endoglucanase, beta-glucosidase, and xylanase activity increase by about 49, 53, and 19.8%, respectively, after 48 h of incubation); Aspergillus fumigatus [Srivastava 2014]
- synthesis (a medium based on starch casein minerals containing carboxymethyl cellulose and beef extract supports enhanced cellulase production. Carboxymethyl cellulose, beef extract , NaCl, temperature and pH are significant for cellulase production. Optimization of cellulase production results in an enhancement of endoglucanase activity to 27 IU per ml); Streptomyces sp. [Budihal 2016]
- synthesis (enhanced production of enzyme in Escherichia coli. High-cell-density and optimal CenC expression are obtained in ZYBM9 medium induced either with 0.5 mM IPTG/150 mM lactose, after 6 h induction at 37°C. Before induction, bacterial cells are given heat shock (42°C) for 1 h when culture density (OD600 nm) reached at 0.6. Intracellular enzyme activity is enhanced by 6.67- and 3.20fold in ZYBM9 (yeast extract 0.5% (w/v), NaCl 0.5% (w/v), tryptone 1.0% (w/v), NH4Cl 0.1% (w/v), KH2PO4 0.3% (w/v), Na2HPO4 0.6% (w/v), MgSO4.7H2O 1 mM, and Glucose 0.4% (w/v)) and 3×ZYBM9 medium, respectively, under optimal conditions); Acetivibrio thermocellus [Haq 2017]
- synthesis (expression of enzyme in Escherichia coli and Thermotoga sp. after fusion to the signal peptides of TM1840 (amyA) or TM0070 (xynB). Expressed in Escherichia coli and Thermotoga sp. renders the hosts with increased endo- and exoglucanase activities. In Escherichia coli, the recombinant enzymes are mainly bound to the bacterial cells, whereas in Thermotoga sp., about half of the enzyme activities are observed in the culture supernatants. However, the cellulase activities are lost in Thermotoga sp. after three consecutive transfers); Caldicellulosiruptor saccharolyticus [Xu 2015a]
- synthesis (expression of enzyme in Escherichia coli and Thermotoga sp. after fusion to the signal peptides of TM1840 (amyA) or TM0070 (xynB). Expressed in Escherichia coli and Thermotoga sp. renders the hosts with increased endoglucanase activities. In Escherichia coli, the recombinant enzymes are mainly bound to the bacterial cells, whereas in Thermotoga sp., about half of the enzyme activities are observed in the culture supernatants. However, the cellulase activities are lost in Thermotoga sp. after three consecutive transfers); Caldicellulosiruptor saccharolyticus [Xu 2015a]
- synthesis (glucose production from cellulose material using beta-glucosidase from Pyrococcus furioses and endocellulase from Pyrococcus horikoshii. The combination reaction can produce only glucose without the other oligosaccharides from phosphoric acid swollen Avicel); Pyrococcus horikoshii [Kim 2010a]
- synthesis (heterologous expression in Bacillus subtilis combined with customized signal peptides for secretion from a random libraries with 173 different signal peptides originating from the Bacillus subtilis genome. The customized signal peptide does not affect enzyme performance when assayed on carboxymethyl cellulose, phosphoric acid swollen cellulose, and microcrystalline cellulose); Acetivibrio thermocellus [Lan Thanh Bien 2014]
- synthesis (in regulator cre1-silenced strain C88, the filter paper hydrolyzing activity and beta-1,4-endoglucanase activity are 3.76-, and 1.31fold higher, respectively, than those in the parental strain when the strains are cultured in inducing medium for 6 days. The activities of beta-1,4-exoglucanase and cellobiase are 2.64-, and 5.59fold higher, respectively, than those in the parental strain when the strains are cultured for 5 days); Thermothelomyces thermophilus [Yang 2015]
- synthesis (optimization of cultural conditions for enhanced cellulase production. Under solid-state fermentation, yields of carboxymethylcellulase are 463.9 U/g, filter paper cellulase 101.1 U/g and beta-glucosidase 99 U/g); Aspergillus niger [Bansal 2014]
- synthesis (production of enzyme in parallel-operated shake flasks and, alternatively, in parallel-operated stirred-tank bioreactors on a 10-m. scale. Reaction conditions with 53.3 g/l microcrystalline cellulose in the initial medium, no lactose feeding and 3.3 g/l and day intermittent ammonium sulfate addition are optimal. The optimum substrate supply on a liter-scale results in the production of 4.88 filter paper units of enzyme per ml with after 96 h); Trichoderma reesei [Bendig 2013]
- synthesis (scale-up systems for cellulase production and enzymatic hydrolysis of pretreated rice straw at highsolid loadings and by Aspergillus terreus. In a horizontal rotary drum reactor at 50°C with 25 % (w/v) solid loading and 9 FPU/g substrate enzyme load up to 20 % highly concentrated fermentable sugars are obtained at 40 h with an increased saccharification efficiency of 76 % compared to laboratory findings (69.2 %). Nearly 79-84% of the cellulases and more than 90% of the sugars are recovered from the saccharification mixture); Aspergillus terreus [Narra 2016]
- synthesis (synthesis of glyceroyl beta-N-acetyllactosaminide and derivatives, that could be used as starting material for the synthesis of neoglycolipid and new kinds of detergents and as acceptors for glycosidase and glycosyltransferase); Trichoderma reesei [Yasutake 2003]
- synthesis (the cold active butanol-tolerant endoglucanase is valuable for biobutanol production by a simultaneous saccharification and fermentation process); Rhodococcus sp. [Zeng 2018]
- synthesis (under optimised conditions of growth on wheat bran, 420.8 and 22.73 units/g substrate of endo-beta-1,4-glucanase and filter paper cellulase are produced, respectively. Both endo-beta-1,4-glucanase and filter paper activity production show significant dependence on ammonium sulfate concentration and pH); Thermoascus aurantiacus [Dave 2013]
- synthesis (use of a cellulase blend to evaluate its application in a simultaneous saccharification and fermentation process for second generation ethanol production from sugar cane bagasse. After enzyme production in a bioreactor and tangential ultrafiltration in hollow fiber membranes, the cellulolytic preparation is stable for at least 300 h at both 37°C and 50°C. The ethanol production is carried out by sugar cane bagasse partially delignified cellulignin fed-batch simultaneous saccharification and fermantation process, using the onsite cellulase blend. The method applied results in 100 g/l ethanol concentration at the end of the process, which corresponds to a fermentation efficiency of 78% of the maximum obtainable theoretically. The experimental results lead to the ratio of 380 l of ethanolper ton of sugar cane bagasse partially delignified cellulignin); Talaromyces funiculosus [Maeda 2013]
- synthesis (when the enzyme is used in combination withbeta-glucosidase, cellulose is completely hydrolyzed to glucose at high temperature, suggesting great potential for EGPh in bioethanol industrial applications); Pyrococcus horikoshii [Yang 2012]
- synthesis alkali-pretreated roots of Taraxacum kok-saghyz (rubber dandelion), incubated with crude enzyme extracts from Thermomyces lanuginosus STm yield more natural rubber (90 mg/g dry root) than the protocols, Eskew process (24 mg/g) and commercial-enzyme-combination process (45 mg/g). The crude enzyme treatment at 91.6% rubber purity approaches the purity of the commercial-enzyme-combination process at 94.1% purity Thermomyces lanuginosus; Thermomyces lanuginosus [Sikandar 2017]
- textile industry (enzymatic deinking experiments, the ink removal rate in samples treated with the catalytic module is only slightly higher (about 8%), than that of untreated controls, whereas that of the EG1-treated samples is 100% higher. Bio-stoning of denim with EG1-CM results in increases of 48% and 40% in weight loss and indigo dye removal, respectively compared with untreated controls. These increases are considerably lower than the corresponding values of 219% and 133% obtained when samples are treated with EG1); Volvariella volvacea [Wu 2007]

Names used:
- cellulase A is an inverting glycoside hydrolase and a member of family 6 of the CAZy database classification system; Cellulomonas fimi [Cockburn 2010]
- cf. EC 3.2.1.73; uncultured bacterium [Schroeder 2018]
- cf. EC 3.2.1.8; Thermochaetoides thermophila [Hua 2018]
- the enzyme belongs to the GH12 family of glycoside hydrolases; Thermotoga maritima [Cheng 2011]
- the enzyme belongs to the acidic glycoside hydrolase family 7, GH7; Bispora sp. MEY-1 [Luo 2010]
- the enzyme belongs to the glycohydrolase family 9; Lachnoclostridium phytofermentans [Wilson 2009]
- the enzyme belongs to the glycoside hydrolase family 6; Coprinopsis cinerea [Liu 2010]
- the enzyme belongs to the gylcosyl hydrolase family GH9; Reticulitermes speratus [Ni 2010]
- the enzyme is a a member of the TIM barrel glycosyl hydrolase superfamily (beta/alpha)8; Desulfurococcaceae archaeon EBI-244 [Graham 2011]
- (1->4)-beta-D-glucan 4-glucanohydrolase; Thermochaetoides thermophila [Ganju 1990]
- 1,4-beta-D-endoglucanase; Rhizobium leguminosarum bv. trifolii [Robledo 2008]
- 1,4-beta-D-glucan-4-glucanohydrolase; Trichoderma reesei [Rahman 2009a]
- 168cel5; Bacillus subtilis [Kim 2018]
- AEG; Komagataeibacter xylinus [Ito 2004]
- Ag-EGase III; Apriona germari [Wei 2006]
- AgCMCase; Aspergillus glaucus [Li 2018a]
- Alkaline cellulase; Marinobacter sp. [Shanmughapriya 2009]
- AnCel5A; Aspergillus niger [Zheng 2018]
- AtCel5; Arabidopsis thaliana [del Campillo 2004]
- ATEG_07420; Aspergillus terreus [Segato 2017]
- avicelase; Talaromyces pinophilus [Prasetyo 2010]
- BC-EG70a; Bellamya chinensis laeta [Ueda 2016]
- Bc22Cel; Bacillus sp. SR22 [Dos Santos 2018]
- BCE1; Beltraniella portoricensis [Baba 2005]
- BcsZ; Escherichia coli [Lin 2016]
- beta-1,4-endoglucanase; Bacillus sp. (in: Bacteria), Thermobifida fusca, uncultured rumen bacterium, Pyrococcus horikoshii, Thermotoga maritima, Streptomyces sp. G12, Acetivibrio thermocellus [Saleem 2008, Deng 2010, Bao 2011, Kim 2011a, Cheng 2011, Cecchini 2018, Nath 2019]
- beta-1,4-glucanase; Pyrococcus horikoshii [Kim 2008a]
- Bgl7A; Bispora sp. MEY-1 [Luo 2010]
- bifunctional endoglucanase/xylanase; Thermochaetoides thermophila [Hua 2018]
- BlCel9; Bacillus licheniformis [de Araujo 2019]
- BP_Cel9A; uncultured bacterium [Schroeder 2018]
- Bx-ENG-1; Bursaphelenchus xylophilus [Shibuya 2008]
- Bx-ENG-2; Bursaphelenchus xylophilus [Shibuya 2008]
- Bx-ENG-3; Bursaphelenchus xylophilus [Shibuya 2008]
- C4endoII; Trichoderma sp. [Sul 2004]
- carbomethyl cellulase; Talaromyces pinophilus [Prasetyo 2010]
- Carboxymethyl cellulase; Staphylotrichum coccosporum, Caecomyces sp. CR4, Cryptococcus sp. S-2, Streptomyces ruber, Bacillus sp. (in: Bacteria), Geobacillus sp., Talaromyces pinophilus [Koga 2008, Matsui 2008, Thongekkaew 2008, El-Sersy 2010, Rastogi 2010, Hideno 2011]
- Cat 1; Aspergillus tubingensis [Prajapati 2018]
- Caylase; Trichoderma reesei [Kubicek-Pranz 1991]
- CBH45-1; Thermochaetoides thermophila [Zhou 2017]
- cbh6A (gene name, consists of a family 1 CBM and a catalytic domain of glycosyl hydrolase family 6 cellobiohydrolases); Phialophora sp. CGMCC 3328 [Zhao 2012]
- CBHI; Trichoderma reesei, Trichoderma harzianum [Bommarius 2008, Colussi 2010, Thongekkaew 2013]
- CBHII; Trichoderma reesei, Phanerodontia chrysosporium [Bommarius 2008, Ito 2013]
- CcCel6C; Coprinopsis cinerea [Liu 2010]
- Cel1 EGase; Solanum lycopersicum [Real 2004]
- Cel1029; uncultured bacterium [Zhao 2021]
- Cel12A; Clonostachys rosea, Trichoderma koningii, Trichocladium griseum, Fusarium solani-melongenae, Trichoderma reesei, Trichoderma citrinoviride, Thermotoga maritima, uncultured bacterium [Sandgren 2005, Cheng 2011, Leis 2015]
- Cel1753; bacterium enrichment culture [Wang 2015]
- Cel28a; uncultured microorganism [Cheng 2016]
- Cel44A; Acetivibrio thermocellus [Kitago 2007]
- Cel45A; Melanocarpus albomyces, Neurospora crassa, Thermothielavioides terrestris, Phanerodontia chrysosporium [Szijarto 2008, Kadowaki 2015, Miettinen-Oinonen 2004b, Gao 2017, Godoy 2018]
- Cel48A; Thermobifida fusca [Batista 2011]
- Cel5; Dickeya chrysanthemi, Stegonsporium opalus [Garsoux 2004, Zheng 2018]

References:
[Kubicek-Pranz 1991] Kubicek-Pranz, E.M.; Gsur, A.; Hayn, M.; Kubicek, C.P. Characterization of commercial Trichoderma reesei cellulase preparation by denaturing electrophoresis (SDS-PAGE) and immunostaining using monoclonal antibodies (1991), Biotechnol. Appl. Biochem., 14, 317-323.
[Yasutake 2003] Yasutake, N.; Totani, K.; Harada, Y.; Haraguchi, S.; Murata, T.; Usui, T. Synthesis of glyceroyl beta-N-acetyllactosaminide and its derivatives through a condensation reaction by cellulase (2003), Biosci. Biotechnol. Biochem., 67, 1530-1536.
[Miettinen-Oinonen 2004a] Miettinen-Oinonen, A.; Londesborough, J.; Joutsjoki, V.; Lantto, R.; Vehmaanpera, J. Three cellulases from Melanocarpus albomyces for textile treatment at neutral pH (2004), Enzyme Microb. Technol., 34, 332-341.
[Sul 2004] Sul, O.J.; Kim, J.H.; Park, S.J.; Son, Y.J.; Park, B.R.; Chung, D.K.; Jeong, C.S.; Han, I.S. Characterization and molecular cloning of a novel endoglucanase from Trichoderma sp. C-4 (2004), Appl. Microbiol. Biotechnol., 66, 63-70.
[Garsoux 2004] Garsoux, G.; Lamotte, J.; Gerday, C.; Feller, G. Kinetic and structural optimization to catalysis at low temperatures in a psychrophilic cellulase from the Antarctic bacterium Pseudoalteromonas haloplanktis (2004), Biochem. J., 384, 247-253.
[Baba 2005] Baba, Y.; Shimonaka, A.; Koga, J.; Murashima, K.; Kubota, H.; Kono, T. Purification and characterization of a new endo-1,4-beta-D-glucanase from Beltraniella portoricensis (2005), Biosci. Biotechnol. Biochem., 69, 1198-1201.
[Ito 2004] Ito, F.; Amano, Y.; Nozaki, K.; Saxena, I.M.; Brown, M.R.; Kanda, T. Hydrolysis of water-soluble and water-insoluble cellulosic substrates by endo-beta-1,4-glucanase from Acetobacter xylinum (2004), J. Appl. Glycosci., 51, 297-301.
[del Campillo 2004] del Campillo, E.; Abdel-Aziz, A.; Crawford, D.; Patterson, S.E. Root cap specific expression of an endo-beta-1,4-D-glucanase (cellulase): a new marker to study root development in Arabidopsis (2004), Plant Mol. Biol., 56, 309-323.
[Real 2004] Real, M.D.; Company, P.; Garcia-Agustin, P.; Bennett, A.B.; Gonzalez-Bosch, C. Characterization of tomato endo-beta-1,4-glucanase Cel1 protein in fruit during ripening and after fungal infection (2004), Planta, 220, 80-86.
[Sandgren 2005] Sandgren, M.; Stahlberg, J.; Mitchinson, C. Structural and biochemical studies of GH family 12 cellulases: improved thermal stability, and ligand complexes (2005), Prog. Biophys. Mol. Biol., 89, 246-291.
[Wei 2006] Wei, Y.D.; Lee, K.S.; Gui, Z.Z.; Yoon, H.J.; Kim, I.; Zhang, G.Z.; Guo, X.; Sohn, H.D.; Jin, B.R. Molecular cloning, expression, and enzymatic activity of a novel endogenous cellulase from the mulberry longicorn beetle, Apriona germari (2006), Comp. Biochem. Physiol. B, 145B, 220-229.
[Kitago 2007] Kitago, Y.; Karita, S.; Watanabe, N.; Kamiya, M.; Aizawa, T.; Sakka, K.; Tanaka, I. Crystal structure of Cel44A, a glycoside hydrolase family 44 endoglucanase from Clostridium thermocellum (2007), J. Biol. Chem., 282, 35703-35711.
[Wu 2007] Wu, S.; Ding, S.; Zhou, R.; Li, Z. Comparative characterization of a recombinant Volvariella volvacea endoglucanase I (EG1) with its truncated catalytic core (EG1-CM), and their impact on the bio-treatment of cellulose-based fabrics (2007), J. Biotechnol., 130, 364-369.
[Kim 2008a] Kim, H.W.; Mino, K.; Ishikawa, K. Crystallization and preliminary X-ray analysis of endoglucanase from Pyrococcus horikoshii (2008), Acta Crystallogr. Sect. F, 64, 1169-1171.
[Koga 2008] Koga, J.; Baba, Y.; Shimonaka, A.; Nishimura, T.; Hanamura, S.; Kono, T. Purification and characterization of a new family 45 endoglucanase, STCE1, from Staphylotrichum coccosporum and its overproduction in Humicola insolens (2008), Appl. Environ. Microbiol., 74, 4210-4217.
[Shibuya 2008] Shibuya, H.; Kikuchi, T. Purification and characterization of recombinant endoglucanases from the pine wood nematode Bursaphelenchus xylophilus (2008), Biosci. Biotechnol. Biochem., 72, 1325-1332.
[Matsui 2008] Matsui, H.; Ban-Tokuda, T. Studies on carboxymethyl cellulase and xylanase activities of anaerobic fungal isolate CR4 from the bovine rumen (2008), Curr. Microbiol., 57, 615-619.
[Szijarto 2008] Szijarto, N.; Siika-Aho, M.; Tenkanen, M.; Alapuranen, M.; Vehmaanperae, J.; Reczey, K.; Viikari, L. Hydrolysis of amorphous and crystalline cellulose by heterologously produced cellulases of Melanocarpus albomyces (2008), J. Biotechnol., 136, 140-147.
[Bommarius 2008] Bommarius, A.S.; Katona, A.; Cheben, S.E.; Patel, A.S.; Ragauskas, A.J.; Knudson, K.; Pu, Y. Cellulase kinetics as a function of cellulose pretreatment (2008), Metab. Eng., 10, 370-381.
[Robledo 2008] Robledo, M.; Jimenez-Zurdo, J.I.; Velazquez, E.; Trujillo, M.E.; Zurdo-Pineiro, J.L.; Ramirez-Bahena, M.H.; Ramos, B.; Diaz-Minguez, J.M.; Dazzo, F.; Martinez-Molina, E.; Mateos, P.F. Rhizobium cellulase CelC2 is essential for primary symbiotic infection of legume host roots (2008), Proc. Natl. Acad. Sci. USA, 105, 7064-7069.
[Thongekkaew 2008] Thongekkaew, J.; Ikeda, H.; Masaki, K.; Iefuji, H. An acidic and thermostable carboxymethyl cellulase from the yeast Cryptococcus sp. S-2: purification, characterization and improvement of its recombinant enzyme production by high cell-density fermentation of Pichia pastoris (2008), Protein Expr. Purif., 60, 140-146.
[Saleem 2008] Saleem, M.; Akhtar, M.S.; Yasmin, R.; Zahid, M.; Malik, N.N.; Afzal, M.; Rajoka, M.I. Production, purification and characterization of beta-1,4-endoglucanase from a novel bacterial strain CTP-09 of a Bacillus sp (2008), Protein Pept. Lett., 15, 402-410.
[Prasetyo 2010] Prasetyo, J.; Sumita, S.; Okuda, N.; Park, E.Y. Response of cellulase activity in pH-controlled cultures of the filamentous fungus Acremonium cellulolyticus (2010), Appl. Biochem. Biotechnol., 162, 52-61.
[Shanmughapriya 2009] Shanmughapriya, S.; Kiran, G.S.; Selvin, J.; Thomas, T.A.; Rani, C. Optimization, purification, and characterization of extracellular mesophilic alkaline cellulase from sponge-associated Marinobacter sp. MSI032 (2009), Appl. Biochem. Biotechnol., 162, 625-640.
[Rahman 2009a] Rahman, Z.; Shida, Y.; Furukawa, T.; Suzuki, Y.; Okada, H.; Ogasawara, W.; Morikawa, Y. Evaluation and characterization of Trichoderma reesei cellulase and xylanase promoters (2009), Appl. Microbiol. Biotechnol., 82, 899-908.
[Luo 2010] Luo, H.; Yang, J.; Yang, P.; Li, J.; Huang, H.; Shi, P.; Bai, Y.; Wang, Y.; Fan, Y.; Yao, B. Gene cloning and expression of a new acidic family 7 endo-beta-1,3-1,4-glucanase from the acidophilic fungus Bispora sp. MEY-1 (2010), Appl. Microbiol. Biotechnol., 85, 1015-1023.
[Deng 2010] Deng, Y.; Fong, S.S. Influence of culture aeration on the cellulase activity of Thermobifida fusca (2010), Appl. Microbiol. Biotechnol., 85, 965-974.
[Cockburn 2010] Cockburn, D.W.; Vandenende, C.; Clarke, A.J. Modulating the pH-activity profile of cellulase by substitution: replacing the general base catalyst aspartate with cysteinesulfinate in cellulase A from Cellulomonas fimi (2010), Biochemistry, 49, 2042-2050.
[Ni 2010] Ni, J.; Takehara, M.; Watanabe, H. Identification of activity related amino acid mutations of a GH9 termite cellulase (2010), Biores. Technol., 101, 6438-6446.
[Liu 2010] Liu, Y.; Yoshida, M.; Kurakata, Y.; Miyazaki, T.; Igarashi, K.; Samejima, M.; Fukuda, K.; Nishikawa, A.; Tonozuka, T. Crystal structure of a glycoside hydrolase family 6 enzyme, CcCel6C, a cellulase constitutively produced by Coprinopsis cinerea (2010), FEBS J., 277, 1532-1542.
[Wilson 2009] Wilson, D.B. The first evidence that a single cellulase can be essential for cellulose degradation in a cellulolytic microorganism (2009), Mol. Microbiol., 74, 1287-1288.
[Bao 2011] Bao, L.; Huang, Q.; Chang, L.; Zhou, J.; Lu, H. Screening and characterization of a cellulase with endocellulase and exocellulase activity from yak rumen metagenome (2011), J. Mol. Catal. B, 73, 104-110.
[Colussi 2010] Colussi, F.; Textor, L.C.; Serpa, V.; Maeda, R.N.; Pereira, N.; Polikarpov, I. Purification, crystallization and preliminary crystallographic analysis of the catalytic domain of the extracellular cellulase CBHI from Trichoderma harzianum (2010), Acta Crystallogr. Sect. F, 66, 1041-1044.
[El-Sersy 2010] El-Sersy, N.; Abd-Elnaby, H.; Abou-Elela, G.; Ibrahim, H.; El-Toukhy, N. Optimization, economization and characterization of cellulase produced by marine Streptomyces ruber (2010), Afr. J. Biotechnol., 9, 6355-6364.
[Kim 2011a] Kim, H.W.; Ishikawa, K. Functional analysis of hyperthermophilic endocellulase from Pyrococcus horikoshii by crystallographic snapshots (2011), Biochem. J., 437, 223-230.
[Rastogi 2010] Rastogi, G.; Bhalla, A.; Adhikari, A.; Bischoff, K.M.; Hughes, S.R.; Christopher, L.P.; Sani, R.K. Characterization of thermostable cellulases produced by Bacillus and Geobacillus strains (2010), Biores. Technol., 101, 8798-8806.
[Hideno 2011] Hideno, A.; Inoue, H.; Tsukahara, K.; Yano, S.; Fang, X.; Endo, T.; Sawayama, S. Production and characterization of cellulases and hemicellulases by Acremonium cellulolyticus using rice straw subjected to various pretreatments as the carbon source (2011), Enzyme Microb. Technol., 48, 162-168.
[Graham 2011] Graham, J.E.; Clark, M.E.; Nadler, D.C.; Huffer, S.; Chokhawala, H.A.; Rowland, S.E.; Blanch, H.W.; Clark, D.S.; Robb, F.T. Identification and characterization of a multidomain hyperthermophilic cellulase from an archaeal enrichment (2011), Nat. Commun., 2, 375.
[Batista 2011] Batista, P.R.; Costa, M.G.; Pascutti, P.G.; Bisch, P.M.; de Souza, W. High temperatures enhance cooperative motions between CBM and catalytic domains of a thermostable cellulase: mechanism insights from essential dynamics (2011), Phys. Chem. Chem. Phys., 13, 13709-13720.
[Cheng 2011] Cheng, Y.; Ko, T.; Wu, T.; Ma, Y.; Huang, C.; Lai, H.; Wang, A.; Liu, J.; Guo, R. Crystal structure and substrate-binding mode of cellulase 12A from Thermotoga maritima (2011), Proteins, 79, 1193-1204.
[Yang 2012] Yang, T.C.; Legault, S.; Kayiranga, E.A.; Kumaran, J.; Ishikawa, K.; Sung, W.L. The N-terminal beta-sheet of the hyperthermophilic endoglucanase from Pyrococcus horikoshii is critical for thermostability (2012), Appl. Environ. Microbiol., 78, 3059-3067.
[Kim 2010a] Kim, H.W.; Ishikawa, K. Complete saccharification of cellulose at high temperature using endocellulase and beta-glucosidase from Pyrococcus sp. (2010), J. Microbiol. Biotechnol., 20, 889-892.
[Bendig 2013] Bendig, C.; Weuster-Botz, D. Reaction engineering analysis of cellulase production with Trichoderma reesei RUT-C30 with intermittent substrate supply (2013), Bioprocess Biosyst. Eng., 36, 893-900.
[Thongekkaew 2013] Thongekkaew, J.; Ikeda, H.; Masaki, K.; Iefuji, H. Fusion of cellulose binding domain from Trichoderma reesei CBHI to Cryptococcus sp. S-2 cellulase enhances its binding affinity and its cellulolytic activity to insoluble cellulosic substrates (2013), Enzyme Microb. Technol., 52, 241-246.
[Maeda 2013] Maeda, R.N.; Barcelos, C.A.; Santa Anna, L.M.; Pereira, N. Cellulase production by Penicillium funiculosum and its application in the hydrolysis of sugar cane bagasse for second generation ethanol production by fed batch operation (2013), J. Biotechnol., 163, 38-44.
[Bansal 2014] Bansal, N.; Janveja, C.; Tewari, R.; Soni, R.; Soni, S. Highly thermostable and pH-stable cellulases from Aspergillus niger NS-2: Properties and application for cellulose hydrolysis (2014), Appl. Biochem. Biotechnol., 172, 141-156.
[Srivastava 2014] Srivastava, N.; Rawat, R.; Sharma, R.; Oberoi, H.S.; Srivastava, M.; Singh, J. Effect of nickel-cobaltite nanoparticles on production and thermostability of cellulases from newly isolated thermotolerant Aspergillus fumigatus NS (class: Eurotiomycetes) (2014), Appl. Biochem. Biotechnol., 174, 1092-1103.
[Xu 2015a] Xu, H.; Han, D.; Xu, Z. Expression of heterologous cellulases in Thermotoga sp. strain RQ2 (2015), Biomed Res. Int., 2015, 304523.
[Budihal 2016] Budihal, S.R.; Agsar, D.; Patil, S.R. Enhanced production and application of acidothermophilic Streptomyces cellulase (2016), Biores. Technol., 200, 706-712.
[Leis 2015] Leis, B.; Heinze, S.; Angelov, A.; Pham, V.T.; Thuermer, A.; Jebbar, M.; Golyshin, P.N.; Streit, W.R.; Daniel, R.; Liebl, W. Functional screening of hydrolytic activities reveals an extremely thermostable cellulase from a deep-sea archaeon (2015), Front. Bioeng. Biotechnol., 3, 95.
[Wang 2015] Wang, M.; Lai, G.L.; Nie, Y.; Geng, S.; Liu, L.; Zhu, B.; Shi, Z.; Wu, X.L. Synergistic function of four novel thermostable glycoside hydrolases from a long-term enriched thermophilic methanogenic digester (2015), Front. Microbiol., 6, 509.
[Lan Thanh Bien 2014] Lan Thanh Bien, T.; Tsuji, S.; Tanaka, K.; Takenaka, S.; Yoshida, K. Secretion of heterologous thermostable cellulases in Bacillus subtilis (2014), J. Gen. Appl. Microbiol., 60, 175-182.
[Yang 2015] Yang, F.; Gong, Y.; Liu, G.; Zhao, S.; Wang, J. Enhancing cellulase production in thermophilic fungus Myceliophthora thermophila ATCC42464 by RNA interference of cre1 gene expression (2015), J. Microbiol. Biotechnol., 25, 1101-1107.
[Kadowaki 2015] Kadowaki, M.A.; Camilo, C.M.; Muniz, A.B.; Polikarpov, I. Functional characterization and low-resolution structure of an endoglucanase Cel45A from the filamentous fungus Neurospora crassa OR74A: thermostable enzyme with high activity toward lichenan and beta-glucan (2015), Mol. Biotechnol., 57, 574-588.
[Ganju 1990] Ganju, R. K.; S. K. Murthy; P. J., Vithayathil Purification and functional characteristics of an endocellulase from Chaetomium thermophile var. coprophile (1990), Carbohydr. Res., 197, 245-255.
[Zhao 2012] Zhao, J.; Shi, P.; Li, Z.; Yang, P.; Luo, H., Bai, Y., Wang, Y.; Yao, B. Two neutral thermostable cellulases from Phialophora sp. G5 act synergistically in the hydrolysis of filter paper (2012), Bioresour. Technol., 121, 404-410.
[Dave 2013] Dave, B.; Sudhir, A.; Parmar, P.; Pathak, S.; Raykundaliya, D.; Subramanian, R. Enhancement of cellulase activity by a new strain of Thermoascus aurantiacus Optimisation by statistical design response surface methodology (2013), Biocatal. Agricult. Biotechnol., 2, 108-115 .
[Narra 2016] Narra, M.; Balasubramanian, V.; James, J. Enhanced enzymatic hydrolysis of mild alkali pre-treated rice straw at high-solid loadings using in-house cellulases in a bench scale system (2016), Bioprocess Biosyst. Eng., 39, 993-1003 .
[Miettinen-Oinonen 2004b] Miettinen-Oinonen, A.; Londesborough, J.; Joutsjoki, V.; Lantto, R.; Vehmaanpera, J. Three cellulases from Melanocarpus albomyces for textile treatment at neutral pH (2004), Enzyme Microb. Technol., 34, 332-341 .
[Sikandar 2017] Sikandar, S.; Ujor, V.; Ezeji, T.; Rossington, J.; Michel, F.J.; McMahan, C.; Ali, N.; Cornish, K. Thermomyces lanuginosus STm A source of thermostable hydrolytic enzymes for novel application in extraction of high-quality natural rubber from Taraxacum kok-saghyz (Rubber dandelion) (2017), Ind. Crops Prod., 103, 161-168 .
[Ito 2013] Ito, Y.; Ikeuchi, A.; Imamura, C. Advanced evolutionary molecular engineering to produce thermostable cellulase by using a small but efficient library (2013), Protein Eng. Des. Sel., 26, 73-79 .
[Haq 2017] Haq, I.U.; Akram, F. Enhanced production of a recombinant multidomain thermostable GH9 processive endo-1,4-beta-glucanase (CenC) from Ruminiclostridium thermocellum in a mesophilic host through various cultivation and induction strategies (2017), Appl. Biochem. Biotechnol., 183, 171-188 .
[Segato 2017] Segato, F.; Dias, B.; Berto, G.L.; de Oliveira, D.M.; De Souza, F.H.M.; Citadini, A.P.; Murakami, M.T.; Damasio, A.R.L.; Squina, F.M.; Polikarpov, I. Cloning, heterologous expression and biochemical characterization of a non-specific endoglucanase family 12 from Aspergillus terreus NIH2624 (2017), Biochim. Biophys. Acta, 1865, 395-403 .
[Lin 2016] Lin, L.; Fu, C.; Huang, W. Improving the activity of the endoglucanase, Cel8M from Escherichia coli by error-prone PCR (2016), Enzyme Microb. Technol., 86, 52-58 .
[Gao 2017] Gao, J.; Huang, J.W.; Li, Q.; Liu, W.; Ko, T.P.; Zheng, Y.; Xiao, X.; Kuo, C.J.; Chen, C.C.; Guo, R.T. Characterization and crystal structure of a thermostable glycoside hydrolase family 45 1,4-beta-endoglucanase from Thielavia terrestris (2017), Enzyme Microb. Technol., 99, 32-37 .
[Zhou 2017] Zhou, Q.; Ji, P.; Zhang, J.; Li, X.; Han, C. Characterization of a novel thermostable GH45 endoglucanase from Chaetomium thermophilum and its biodegradation of pectin (2017), J. Biosci. Bioeng., 124, 271-276 .
[Ueda 2016] Ueda, M.; Maruyama, T.; Kawasaki, K.; Nakazawa, M.; Sakaguchi, M. Purification, characterization, and gene cloning of a cold-adapted endo-1,4-beta-glucanase from Bellamya chinensis laeta (2016), Mol. Biotechnol., 58, 241-250 .
[Godoy 2018] Godoy, A.S.; Pereira, C.S.; Ramia, M.P.; Silveira, R.L.; Camilo, C.M.; Kadowaki, M.A.; Lange, L.; Busk, P.K.; Nascimento, A.S.; Skaf, M.S.; Polikarpov, I. Structure, computational and biochemical analysis of PcCel45A endoglucanase from Phanerochaete chrysosporium and catalytic mechanisms of GH45 subfamily C members (2018), Sci. Rep., 8, 3678 .
[Cheng 2016] Cheng, J.; Huang, S.; Jiang, H.; Zhang, Y.; Li, L.; Wang, J.; Fan, C. Isolation and characterization of a non-specific endoglucanase from a metagenomic library of goat rumen (2016), World J. Microbiol. Biotechnol., 32, 1-8 .
[Zeng 2018] Zeng, X.; Xue, D. Increasing of activity and thermostability of cold active butanol-tolerant endoglucanase from a marine Rhodococcus sp. under high concentrations of butanol condition (2018), 3 Biotech, 8, 265 .
[Cecchini 2018] Cecchini, D.A.; Pepe, O.; Pennacchio, A.; Fagnano, M.; Faraco, V. Directed evolution of the bacterial endo-beta-1,4-glucanase from Streptomyces sp. G12 towards improved catalysts for lignocellulose conversion (2018), AMB Express, 8, 74 .
[Zheng 2018] Zheng, F.; Vermaas, J.; Zheng, J.; Wang, Y.; Tu, T.; Wang, X.; Xie, X.; Yao, B.; Beckham, G.; Luo, H. Activity and thermostability of GH5 endoglucanase chimeras from mesophilic and thermophilic parents (2018), Appl. Environ. Microbiol., 85, e02079-18 .
[de Araujo 2019] de Araujo, E.A.; de Oliveira Neto, M.; Polikarpov, I. Biochemical characterization and low-resolution SAXS structure of two-domain endoglucanase BlCel9 from Bacillus licheniformis (2019), Appl. Microbiol. Biotechnol., 103, 1275-1287 .
[Prajapati 2018] Prajapati, B.P.; Kumar Suryawanshi, R.; Agrawal, S.; Ghosh, M.; Kango, N. Characterization of cellulase from Aspergillus tubingensis NKBP-55 for generation of fermentable sugars from agricultural residues (2018), Biores. Technol., 250, 733-740 .
[Nath 2019] Nath, P.; Dhillon, A.; Kumar, K.; Sharma, K.; Jamaldheen, S.B.; Moholkar, V.S.; Goyal, A. Development of bi-functional chimeric enzyme (CtGH1-L1-CtGH5-F194A) from endoglucanase (CtGH5) mutant F194A and ?-1,4-glucosidase (CtGH1) from Clostridium thermocellum with enhanced activity and structural integrity (2019), Biores. Technol., 282, 494-501 .
[Li 2018a] Li, Z.; Pei, X.; Zhang, Z.; Wei, Y.; Song, Y.; Chen, L.; Liu, S.; Zhang, S.H. The unique GH5 cellulase member in the extreme halotolerant fungus Aspergillus glaucus CCHA is an endoglucanase with multiple tolerance to salt, alkali and heat prospects for straw degradation applications (2018), Extremophiles, 22, 675-685 .
[Chen 2018b] Chen, C.C.; Gao, G.J.; Kao, A.L.; Tsai, Z.C. Bi-functional fusion enzyme (EG-M-Xyn)EG-M-Xyn displaying endoglucanase and xylanase activities and its utility in improving lignocellulose degradation (2018), Int. J. Biol. Macromol., 111, 722-729 .
[Hua 2018] Hua, C.; Li, W.; Han, W.; Wang, Q.; Bi, P.; Han, C.; Zhu, L. Characterization of a novel thermostable GH7 endoglucanase from Chaetomium thermophilum capable of xylan hydrolysis (2018), Int. J. Biol. Macromol., 117, 342-349 .
[Kim 2018] Kim, E.S.; Kim, B.S.; Kim, K.Y.; Woo, H.M.; Lee, S.M.; Um, Y. Aerobic and anaerobic cellulose utilization by Paenibacillus sp. CAA11 and enhancement of its cellulolytic ability by expressing a heterologous endoglucanase (2018), J. Biotechnol., 268, 21-27 .
[Dos Santos 2018] Dos Santos, Y.Q.; de Veras, B.O.; de Franca, A.F.J.; Gorlach-Lira, K.; Velasques, J.; Migliolo, L.; Dos Santos, E.A. A new salt-tolerant thermostable cellulase from a marine Bacillus sp. strain (2018), J. Microbiol. Biotechnol., 28, 1078-1085 .
[Boyce 2018] Boyce, A.; Walsh, G. Expression and characterisation of a thermophilic endo-1,4-beta-glucanase from Sulfolobus shibatae of potential industrial application (2018), Mol. Biol. Rep., 45, 2201-2211 .
[Schroeder 2018] Schroeder, C.; Burkhardt, C.; Busch, P.; Schirrmacher, G.; Claren, J.; Antranikian, G. Characterization of a theme C glycoside hydrolase family 9 endo-beta-glucanase from a biogas reactor metagenome (2018), Protein J., 37, 454-460 .
[Zhao 2021] Zhao, X.; Liu, L.; Deng, Z.; Liu, S.; Yun, J.; Xiao, X.; Li, H. Screening, cloning, enzymatic properties of a novel thermostable cellulase enzyme, and its potential application on water hyacinth utilization (2021), Int. Microbiol., 24, 337-349.